DNA repair complex NEIL2-PNK-Pol(beta)-LigIII(alpha)-XRCC1

Organism: Homo sapiens

Subunits:
DNA ligase 3 (LIG3, UniProt P49916), EC 6.5.1.1. Interacts with DNA-repair protein XRCC1 and can correct defective DNA strand-break repair and sister chromatid exchange following treatment with ionizing radiation and alkylating agents.
Endonuclease 8-like 2 (NEIL2, UniProt Q969S2), EC 3.2.2.-; 4.2.99.18. Involved in base excision repair of DNA damaged by oxidation or by mutagenic agents. Has DNA glycosylase activity towards 5-hydroxyuracil and other oxidized derivatives of cytosine with a preference for mismatched double-stranded DNA (DNA bubbles). Has low or no DNA glycosylase activity towards thymine glycol, 2-hydroxyadenine, hypoxanthine and 8-oxoguanine. Has AP (apurinic/apyrimidinic) lyase activity and introduces nicks in the DNA strand. Cleaves the DNA backbone by beta-delta elimination to generate a single-strand break at the site of the removed base with both 3'- and 5'-phosphates.
Pyridoxal kinase (PDXK, UniProt O00764), EC 2.7.1.35. Required for synthesis of pyridoxal-5-phosphate from vitamin B6.
DNA polymerase beta (POLB, UniProt P06746), EC 2.7.7.7; 4.2.99.-. Repair polymerase that plays a key role in base-excision repair. Has 5'-deoxyribose-5-phosphate lyase (dRP lyase) activity that removes the 5' sugar phosphate and also acts as a DNA polymerase that adds one nucleotide to the 3' end of the arising single-nucleotide gap. Conducts 'gap-filling' DNA synthesis in a stepwise distributive fashion rather than in a processive fashion as for other DNA polymerases.
DNA repair protein XRCC1 (XRCC1, UniProt P18887). Corrects defective DNA strand-break repair and sister chromatid exchange following treatment with ionizing radiation and alkylating agents.